typhaneoside
Rattus norvegicus, Comparative Toxicogenomics Database, MeSH C051428

Interactions in context:
- typhaneoside inhibits the reaction [[4-Aminopyridine co-treated with Calcium Chloride] results in increased phosphorylation of MAPK1 protein] (PMID 33621091)
- typhaneoside inhibits the reaction [[4-Aminopyridine co-treated with Calcium Chloride] results in increased phosphorylation of MAPK3 protein] (PMID 33621091)
- typhaneoside inhibits the reaction [[4-Aminopyridine co-treated with Calcium Chloride] results in increased phosphorylation of SYN1 protein] (PMID 33621091)

Effects on cell and tissue processes:
- typhaneoside inhibits the reaction [4-Aminopyridine affects cellular calcium ion homeostasis], in Cerebral Cortex, Synaptosomes (PMID 33621091)
- typhaneoside inhibits the reaction [[4-Aminopyridine co-treated with Calcium Chloride] results in increased glutamate secretion], in Cerebral Cortex, Synaptosomes (PMID 33621091)
- typhaneoside inhibits the reaction [benzyloxyaspartate promotes the reaction [[4-Aminopyridine co-treated with Calcium Chloride] results in increased glutamate secretion]], in Cerebral Cortex, Synaptosomes (PMID 33621091)
- typhaneoside inhibits the reaction [Potassium Chloride results in increased glutamate secretion], in Cerebral Cortex, Synaptosomes (PMID 33621091)
- typhaneoside promotes the reaction [bisindolylmaleimide I inhibits the reaction [[4-Aminopyridine co-treated with Calcium Chloride] results in increased glutamate secretion]], in Cerebral Cortex, Synaptosomes (PMID 33621091)
- typhaneoside promotes the reaction [CGP 37157 inhibits the reaction [[4-Aminopyridine co-treated with Calcium Chloride] results in increased glutamate secretion]], in Cerebral Cortex, Synaptosomes (PMID 33621091)
- typhaneoside promotes the reaction [Dantrolene inhibits the reaction [[4-Aminopyridine co-treated with Calcium Chloride] results in increased glutamate secretion]], in Cerebral Cortex, Synaptosomes (PMID 33621091)
- typhaneoside promotes the reaction [N-(2-(4-bromocinnamylamino)ethyl)-5-isoquinolinesulfonamide inhibits the reaction [[4-Aminopyridine co-treated with Calcium Chloride] results in increased glutamate secretion]], in Cerebral Cortex, Synaptosomes (PMID 33621091)
- typhaneoside promotes the reaction [omega-Agatoxin IVA inhibits the reaction [[4-Aminopyridine co-treated with Calcium Chloride] results in increased glutamate secretion]], in Cerebral Cortex, Synaptosomes (PMID 33621091)
- typhaneoside promotes the reaction [SNX 482 inhibits the reaction [[4-Aminopyridine co-treated with Calcium Chloride] results in increased glutamate secretion]], in Cerebral Cortex, Synaptosomes (PMID 33621091)
